# C1x-C2x:*-*:C1x+C2y-C1x+C2y; C2x-C1x:*-*:C1y+C2y-C1y+C2y
KEGG reaction class RC01889 (atom-type changes at the reaction centre, the different atoms and the matched atoms)

## Substrate-product pairs
* Campesterol / Campest-4-en-3beta-ol

## Reactions
* Campesterol <=> Campest-4-en-3beta-ol (R07427)

## Pathways
* Brassinosteroid biosynthesis (rn00905)
* Biosynthesis of secondary metabolites (rn01110)
